# Dihydrolipoyl dehydrogenase (lpdA, b0116, UniProt P0A9P0); also called Dihydrolipoamide dehydrogenase, E3 component of pyruvate and 2-oxoglutarate dehydrogenases complexes, Glycine cleavage system L protein

Organism: Escherichia coli K-12 MG1655
EC: 1.8.1.4
Location: Cytoplasm. Cell inner membrane; Peripheral membrane protein
General function: Involved in oxidoreductase activity
Specific function: Lipoamide dehydrogenase is a component of the glycine cleavage system as well as of the alpha-ketoacid dehydrogenase complexes

## Reactions
Dihydrolipoylprotein + NAD <=> Lipoylprotein + NADH + Hydrogen ion
Enzyme N6-(dihydrolipoyl)lysine + NAD <=> Enzyme N6-(lipoyl)lysine + NADH + Hydrogen ion
Protein N6-(dihydrolipoyl)lysine + NAD <=> Protein N6-(lipoyl)lysine + NADH + Hydrogen ion
Oxoglutaric acid + NAD + Coenzyme A => NADH + Carbon dioxide + Succinyl-CoA
a [pyruvate dehydrogenase E2 protein] N6-dihydrolipoyl-L-lysine + NAD => a [pyruvate dehydrogenase E2 protein] N6-lipoyl-L-lysine + NADH + Hydrogen ion
a [2-oxoglutarate dehydrogenase E2 protein] N6-dihydrolipoyl-L-lysine + NAD => a [2-oxoglutarate dehydrogenase E2 protein] N6-lipoyl-L-lysine + NADH + Hydrogen ion
Protein N(6)-(dihydrolipoyl)lysine + NAD => protein N(6)-(lipoyl)lysine + NADH

## Metabolites
5,10-Methylene-THF; Acetyl-CoA; alpha-Ketoglutarate; Ammonia; Ammonium; Carbon dioxide; Coenzyme A; Dihydrolipoamide; Dihydrolipoylprotein; Enzyme N6-(dihydrolipoyl)lysine; Glycine; Hydrogen ion; Lipoamide; NAD; NADH; Oxoglutaric acid; Pyruvic acid; Succinyl-CoA; Tetrahydrofolic acid

## Gene Ontology
Component: cell part; cytoplasm; intracellular part
Function: adenyl nucleotide binding; binding; catalytic activity; dihydrolipoyl dehydrogenase activity; FAD or FADH2 binding; nucleoside binding; oxidoreductase activity; oxidoreductase activity, acting on a sulfur group of donors, NAD or NADP as acceptor; oxidoreductase activity, acting on NADH or NADPH; purine nucleoside binding
Process: cell redox homeostasis; cellular homeostasis; cellular process; metabolic process; oxidation reduction

## References
PMID 9278503, PMID 8202364, PMID 16738553, PMID 9298646, PMID 2211531, PMID 16079137, PMID 6352260, PMID 18723842